N(7)-methylguanine-tRNA biosynthesis in Wolbachia pipientis wMel

Class: tRNA modification

Member: tRNA (guanine-N(7)-)-methyltransferase, gene trmB (WD_1091), UniProt Q73G71, EC 2.1.1.33
  guanosine(46) in tRNA + S-adenosyl-L-methionine = N(7)-methylguanosine(46) in tRNA + S-adenosyl-L-homocysteine [RHEA:42708]
  Evidence for the pathway: by sequence model
